Chang2010_Reduced_Kidney_FBA (BioModels MODEL1011080004): Arginine and Proline Metabolism
Organism: Homo sapiens
5 reactions and 2 genes.

1. L-1-pyrroline-3-hydroxy-5-carboxylatedehydrogenase, EC 1.2.1.88, 1.5.1, 1.5.1.12
   L-1-Pyrroline-3-hydroxy-5-carboxylate + 2 H2O + NAD+ => L-erythro-4-Hydroxyglutamate + H+ + NADH  (mitochondrion)
   Genes: (ALDH4A1) or (ALDH4A1)

2. L-4-hydroxyglutamatesemialdehydedehydrogenase,mitochondrial, EC 1.2.1, 1.2.1.88
   L-4-Hydroxyglutamate semialdehyde + H2O + NAD+ <=> L-erythro-4-Hydroxyglutamate + 2 H+ + NADH  (mitochondrion)
   Genes: (ALDH4A1) or (ALDH4A1)

3. L-1-Pyrroline-3-hydroxy-5-carboxylatespontaneousconversiontoL-4-Hydroxyglutamatesemialdehyde,mitochondrial
   L-1-Pyrroline-3-hydroxy-5-carboxylate + H2O + H+ <=> L-4-Hydroxyglutamate semialdehyde  (mitochondrion)

4. L-glutamate5-semialdehydedehydratase,reversible,mitochondrial
   L-Glutamate 5-semialdehyde <=> 1-Pyrroline-5-carboxylate + H2O + H+  (mitochondrion)

5. prolineoxidase(NAD),mitochondrial, EC 1.5.1.2, 1.5.99.8
   NAD+ + L-Proline => 1-Pyrroline-5-carboxylate + 2 H+ + NADH  (mitochondrion)
   Genes: PRODH